# MAPK14-MAPKAPK3 complex

Organism: Homo sapiens
Source: CORUM
Cell line: HL60 cells
Purification: competition binding
Reference: PMID 24601623

Subunits (2):
- MAPKAPK3 (MAPK activated protein kinase 3): MAP kinase-activated protein kinase 3
- MAPK14 (mitogen-activated protein kinase 14): Mitogen-activated protein kinase 14

Synonyms: MK3-p38alpha complex
Functions: signal transduction
